L-isoleucine biosynthesis in Pseudomonas fluorescens (strain ATCC BAA-477 / NRRL B-23932 / Pf-5)

Class: Amino-acid biosynthesis

Sub-pathway: L-isoleucine from 2-oxobutanoate
Step 2 of 4: Ketol-acid reductoisomerase (NADP(+)), gene ilvC (PFL_5253), UniProt Q4K608, EC 1.1.1.86
  (2R)-2,3-dihydroxy-3-methylbutanoate + NADP(+) = (2S)-2-acetolactate + NADPH + H(+) [RHEA:22068]
  (2R,3R)-2,3-dihydroxy-3-methylpentanoate + NADP(+) = (S)-2-ethyl-2-hydroxy-3-oxobutanoate + NADPH + H(+) [RHEA:13493]
  Cofactors: Mg(2+)
  Evidence for the pathway: by sequence model
Step 3 of 4: Dihydroxy-acid dehydratase, gene ilvD (PFL_5877), UniProt Q4K498, EC 4.2.1.9
  (2R)-2,3-dihydroxy-3-methylbutanoate => 3-methyl-2-oxobutanoate + H2O [RHEA:24809]
  (2R,3R)-2,3-dihydroxy-3-methylpentanoate => (S)-3-methyl-2-oxopentanoate + H2O [RHEA:27694]
  Cofactors: [2Fe-2S] cluster, Mg(2+)
  Function: Functions in the biosynthesis of branched-chain amino acids. Catalyzes the dehydration of (2R,3R)-2,3-dihydroxy-3-methylpentanoate (2,3-dihydroxy-3-methylvalerate) into 2-oxo-3-methylpentanoate (2-oxo-3-methylvalerate) and of (2R)-2,3-dihydroxy-3-methylbutanoate (2,3-dihydroxyisovalerate) into 2-oxo-3-methylbutanoate (2-oxoisovalerate), the penultimate precursor to L-isoleucine and L-valine, respectively.
  Evidence for the pathway: by sequence model
